Curated chemical-gene interactions, Comparative Toxicogenomics Database
Organism: Homo sapiens

The compound results in decreased activity of protein:
- STS (PMID 6874424)

Compound: sodium borate (MeSH C010634)
